Thiamine metabolism

Organism: Plasmodium falciparum 3D7
Source: Malaria Parasite Metabolic Pathways (MPMP)

Category: Biochemistry > Cofactors & Other Substances

Proteins in the map:
- 1-Deoxy-D-xylulose phosphate synthase (EC 2.2.1.7): PF3D7_1337200 (1-deoxy-D-xylulose 5-phosphate synthase)
- 2-Oxoglutarate dehydrogenase (EC 1.2.4.2): PF3D7_0820700 (2-oxoglutarate dehydrogenase E1 component)
- 3-Methyl-2-oxobutanoate dehydrogenase (EC 1.2.4.4): PF3D7_0504600 (2-oxoisovalerate dehydrogenase subunit beta, mitochondrial, putative)
- Branched-chain a-keto-acid dehydrogenase, (EC 1.2.4.4): PF3D7_1312600 (2-oxoisovalerate dehydrogenase subunit alpha, mitochondrial, putative)
- Cysteine desulfurase (EC 2.8.1.7): PF3D7_0716600 (cysteine desulfurase); PF3D7_0727200 (cysteine desulfurase ISCS)
- Hydroxyethylthiazole kinase (EC 2.7.1.50): PF3D7_1239600 (hydroxyethylthiazole kinase)
- Hydroxymethylpyrimidine kinase (EC 2.7.1.49): PF3D7_0520500 (phosphomethylpyrimidine kinase, putative)
- Paranitrophenyl phosphate phosphatase (EC 3.1.3.41): PF3D7_0715000 (4-nitrophenylphosphatase)
- phosphomethylpyrimidine kinase (EC 2.7.4.7): PF3D7_0520500 (phosphomethylpyrimidine kinase, putative)
- Pyruvate dehydrogenase E1 beta subunit (EC 1.2.4.1): PF3D7_1446400 (pyruvate dehydrogenase E1 component subunit beta)
- Pyruvate dehydrogenase E1alpha subunit (EC 1.2.4.1): PF3D7_1124500 (pyruvate dehydrogenase E1 component subunit alpha)
- Thiamine diphosphokinase (EC 2.7.6.2): PF3D7_0924300 (thiamine pyrophosphokinase)
- Thiamine-phosphate diphosphorylase (EC 2.5.1.3): PF3D7_0614000 (thiamine-phosphate synthase, putative)
- Tpc1 (apicoplast): PF3D7_1352100 (ABC transporter B family member 6, putative, ABCB6)
- Tpc1 (mitochondrion): PF3D7_1368700 (mitochondrial carrier protein, putative)
- Transketolase (EC 2.2.1.1): PF3D7_0610800 (transketolase)
